RHEA:86707: L-tyrosine(out) + L-phenylalanine(in) = L-tyrosine(in) + L-phenylalanine(out)

Left side:
- L-tyrosine [L-tyrosine zwitterion] (outside): CHEBI:58315; formula C9H11NO3, charge 0; SMILES [NH3+][C@@H](Cc1ccc(O)cc1)C(=O)[O-]
- L-phenylalanine [L-phenylalanine zwitterion] (inside): CHEBI:58095; formula C9H11NO2, charge 0; SMILES [NH3+][C@@H](Cc1ccccc1)C(=O)[O-]
Right side:
- L-tyrosine [L-tyrosine zwitterion] (inside): CHEBI:58315; formula C9H11NO3, charge 0; SMILES [NH3+][C@@H](Cc1ccc(O)cc1)C(=O)[O-]
- L-phenylalanine [L-phenylalanine zwitterion] (outside): CHEBI:58095; formula C9H11NO2, charge 0; SMILES [NH3+][C@@H](Cc1ccccc1)C(=O)[O-]
Reaction SMILES (left to right): [NH3+][C@@H](CC1=CC=C(O)C=C1)C(=O)[O-].[NH3+][C@@H](CC1=CC=CC=C1)C(=O)[O-]>>[NH3+][C@@H](CC1=CC=C(O)C=C1)C(=O)[O-].[NH3+][C@@H](CC1=CC=CC=C1)C(=O)[O-]
Status: approved, transport across a membrane, chemically balanced.

Enzymes curated in Swiss-Prot (4 proteins, 4 organisms):
- Rattus norvegicus (Rat): Slc7a5, Large neutral amino acids transporter small subunit 1 (Q63016; experimental; PMID:11901210)
- Homo sapiens (Human): SLC7A5, Large neutral amino acids transporter small subunit 1 (Q01650; by similarity)
- Mus musculus (Mouse): Slc7a5, Large neutral amino acids transporter small subunit 1 (Q9Z127; by similarity)
- Oryctolagus cuniculus (Rabbit): SLC7A5, Large neutral amino acids transporter small subunit 1 (Q7YQK4; by similarity)

Literature: PMID:11901210
